Citalopram
organism not stated, Comparative Toxicogenomics Database, MeSH D015283

Citalopram binds to protein:
- SLC6A4 (PMID 12672245)

Citalopram results in decreased activity of protein:
- SLC6A4 (PMID 14624186)

Interactions in context:
- CYP2C19 protein affects the metabolism of Citalopram (PMID 16702909)
- CYP2C19 protein affects the methylation of Citalopram (PMID 15765832)
- CYP2D6 protein affects the metabolism of Citalopram (PMID 16702909)
- CYP3A4 protein affects the metabolism of Citalopram (PMID 16702909)
- CYP3A4 protein affects the methylation of Citalopram (PMID 15765832)
